Reaction: protoasukamycin,NADH:oxygen oxidoreductase (4-hydroxylating)
KEGG reaction R11155

Equation:
Protoasukamycin + NADH + H+ + Oxygen <=> 4-Hydroxyprotoasukamycin + NAD+ + H2O

Compounds:
- H2O (C00001, H2O)
- NAD+ (C00003, C21H28N7O14P2)
- NADH (C00004, C21H29N7O14P2)
- Oxygen (C00007, O2)
- H+ (C00080, H)
- Protoasukamycin (C21145, C31H34N2O5)
- 4-Hydroxyprotoasukamycin (C21146, C31H34N2O6)

Substrate-product pairs:
- NAD+ / NADH (RC00001)
- Protoasukamycin / 4-Hydroxyprotoasukamycin (RC03375)

Enzymes:
- protoasukamycin 4-monooxygenase (EC 1.14.13.215)

Cross-references:
- RHEA: 49047
